trans,cis-hexadec-2,7-enoyl-acp (cpd16619) in ModelSEED biochemistry

Formed in:
- cis-3-hydroxyhexadec-7-enoyl-acp <=> H2O + trans,cis-hexadec-2,7-enoyl-acp (rxn12317)
Consumed in:
- NADH + trans,cis-hexadec-2,7-enoyl-acp <=> NAD + cis-hexadec-7-enoyl-acp (rxn12316)